Complex: MLKL-PGAM5-RIPK1-RIPK3 complex
Species: Homo sapiens
Database: CORUM
Description: The extrinsic necrosis pathway relies on necrosome components consisting of the kinases RIPK1, RIPK3, and mixed lineage kinase domain-like protein MLKL. Downstream of the necrosome are two isoforms of PGAM5, which specifically associate with the necrosome after necrosis induction, resulting in PGAM5 phosphorylation and activation.
Functions: mitochondrial membrane; programmed necrotic cell death
Cell line: HeLa cells
Purification: anti tag coimmunoprecipitation
Reference: PMID 22265414

Subunits (4):
- MLKL (mixed lineage kinase domain like pseudokinase): Mixed lineage kinase domain-like protein
- PGAM5 (PGAM family member 5, mitochondrial serine/threonine protein phosphatase): Serine/threonine-protein phosphatase PGAM5, mitochondrial
- RIPK1 (receptor interacting serine/threonine kinase 1): Receptor-interacting serine/threonine-protein kinase 1
- RIPK3 (receptor interacting serine/threonine kinase 3): Receptor-interacting serine/threonine-protein kinase 3
